MNXR118500: vitamin D3 24-hydroxylase

Reaction: 2 an oxidized adrenodoxin + (1S)-1,23,25-trihydroxy-24-oxocalciol + H2O = 2 H(+) + O2 + (1S)-1,25-dihydroxy-24-oxocalciol + 2 a reduced  adrenodoxin
Mass and charge balanced.
EC numbers: 1.14.15.16 (vitamin D3 24-hydroxylase)

The same reaction in each source database:
- MetaCyc RXN-14053: (1S)-1,25-dihydroxy-24-oxocalciol + 2 a reduced  adrenodoxin + dioxygen + 2 H+ => (1S)-1,23,25-trihydroxy-24-oxocalciol + 2 an oxidized adrenodoxin + H2O
- ModelSEED rxn40595: O2 + 2 H+ + 2 Reduced-adrenal-ferredoxins + (1S)-1,25-dihydroxy-24-oxocalciol = H2O + 2 Oxidized-adrenal-ferredoxins + (1S)-1,23,25-trihydroxy-24-oxocalciol
